Pyridoxal 5'-phosphate biosynthesis in Saccharomyces cerevisiae (strain ATCC 204508 / S288c) (Baker's yeast)

Class: Cofactor biosynthesis

Member: Pyridoxal 5'-phosphate synthase subunit SNO1, gene SNO1 (YMR095C), UniProt Q03144, EC 4.3.3.6, 3.5.1.2
  aldehydo-D-ribose 5-phosphate + D-glyceraldehyde 3-phosphate + L-glutamine = pyridoxal 5'-phosphate + L-glutamate + phosphate + 3 H2O + H(+) [RHEA:31507]
  L-glutamine + H2O = L-glutamate + NH4(+) [RHEA:15889] PMID:14764090
  Evidence for the pathway: curator inference
Member: Probable pyridoxal 5'-phosphate synthase subunit SNO2, gene SNO2 (YNL334C), UniProt P53823, EC 4.3.3.6, 3.5.1.2
  aldehydo-D-ribose 5-phosphate + D-glyceraldehyde 3-phosphate + L-glutamine = pyridoxal 5'-phosphate + L-glutamate + phosphate + 3 H2O + H(+) [RHEA:31507]
  L-glutamine + H2O = L-glutamate + NH4(+) [RHEA:15889]
  Evidence for the pathway: by similarity
Member: Probable pyridoxal 5'-phosphate synthase subunit SNO3, gene SNO3 (YFL060C), UniProt P43544, EC 4.3.3.6, 3.5.1.2
  aldehydo-D-ribose 5-phosphate + D-glyceraldehyde 3-phosphate + L-glutamine = pyridoxal 5'-phosphate + L-glutamate + phosphate + 3 H2O + H(+) [RHEA:31507]
  L-glutamine + H2O = L-glutamate + NH4(+) [RHEA:15889]
  Evidence for the pathway: by similarity
Member: Pyridoxal 5'-phosphate synthase subunit SNZ1, gene SNZ1 (YMR096W), UniProt Q03148, EC 4.3.3.6
  aldehydo-D-ribose 5-phosphate + D-glyceraldehyde 3-phosphate + L-glutamine = pyridoxal 5'-phosphate + L-glutamate + phosphate + 3 H2O + H(+) [RHEA:31507] PMID:19523954, PMID:20919991
Member: Probable pyridoxal 5'-phosphate synthase subunit SNZ2, gene SNZ2 (YNL333W), UniProt P53824, EC 4.3.3.6
  aldehydo-D-ribose 5-phosphate + D-glyceraldehyde 3-phosphate + L-glutamine = pyridoxal 5'-phosphate + L-glutamate + phosphate + 3 H2O + H(+) [RHEA:31507]
Member: Probable pyridoxal 5'-phosphate synthase subunit SNZ3, gene SNZ3 (YFL059W), UniProt P43545, EC 4.3.3.6
  aldehydo-D-ribose 5-phosphate + D-glyceraldehyde 3-phosphate + L-glutamine = pyridoxal 5'-phosphate + L-glutamate + phosphate + 3 H2O + H(+) [RHEA:31507]
